# HNRNPF (heterogeneous nuclear ribonucleoprotein F)

Organism: Homo sapiens
Source: CollecTRI2
Regulator class: candidate transcription cofactor
Content: signed links from curated resources and from text mining of abstracts (ExTRI2); counts in brackets are statements of an increase or a decrease

Repressed targets (3):
- AGT (angiotensinogen): ExTRI2 (0 up, 4 down); PMID 16837467, 22664958, 23609310, 15659559
- NFE2L2 (NFE2 like bZIP transcription factor 2): ExTRI2; PMID 28324005
- TGFB1 (transforming growth factor beta 1): ExTRI2; PMID 22664958
